Organism: Mus musculus

Ligands in cell-cell communication lists:
- [this receptor] (Protocadherin alpha-10): listed by CellChatDB v2; PCDH signalling; cell-cell contact; PMID 35253643, 32694982

Receptor: Pcdha10
Protein name: Protocadherin alpha-10